# Proxymetacaine
KEGG drug group DG01145

[Class]
  Neuropsychiatric agent
  DG02030  Anesthetics
  DG01675  Local anesthetic

[Members]
  D08448  Proxymetacaine (INN)
  D02098  Proparacaine hydrochloride (USP)  <US>

[Comment]
  ATC code: S01HA04
